Lipoprotein biosynthesis (signal peptide cleavage) in Xanthomonas citri pv. citri (strain 306)

Class: Protein modification

Member: Lipoprotein signal peptidase, gene lspA (XAC1255), UniProt Q8PN18, EC 3.4.23.36
  Release of signal peptides from bacterial membrane prolipoproteins. Hydrolyzes -Xaa-Yaa-Zaa-|-(S,diacylglyceryl)Cys-, in which Xaa is hydrophobic (preferably Leu), and Yaa (Ala or Ser) and Zaa (Gly or Ala) have small, neutral side chains.
  Location: Cell inner membrane; Multi-pass membrane protein
  Function: This protein specifically catalyzes the removal of signal peptides from prolipoproteins.
  Evidence for the pathway: by sequence model
